Organism: Homo sapiens
EC: 1.2.1.19, 1.2.1.24, 1.2.1.3, 1.2.1.36, 1.2.1.46, 1.7.1.-
Location: Mitochondrion matrix
General function: Involved in oxidoreductase activity
Domains: Aldedh (PF00171)

Reactions:
An aldehyde + NAD+Water = a carboxylate + NADH (experimental data)
reaction R00264 (experimental data)
Aldehyde + NAD+Water = Fatty acid + NADH+Hydrogen Ion (experimental data; R00631)
reaction R00710 (experimental data)
reaction R00711 (experimental data)
reaction R00904 (experimental data)
reaction R01752 (experimental data)
reaction R01986 (experimental data)
reaction R02549 (experimental data)
reaction R02678 (experimental data)
reaction R02940 (experimental data)
reaction R02957 (experimental data)
reaction R03283 (experimental data)
reaction R03869 (experimental data)
reaction R04065 (experimental data)
3a,7a-Dihydroxy-5b-cholestan-26-al + NAD+Water = 17alpha,20alpha-Dihydroxypregn-4-en-3-one + NADH+Hydrogen Ion (experimental data; R04506)
reaction R04903 (experimental data)
reaction R05050 (experimental data)
reaction R05237 (experimental data)
reaction R05238 (experimental data)
reaction R05286 (experimental data)
reaction R06366 (experimental data)

Associated metabolites:
beta-Alanine; 3-Aminopropionaldehyde; 3a,7a-Dihydroxy-5b-cholestan-26-al; 3alpha,7alpha-Dihydroxycoprostanic acid; Acetoacetic acid; 3-Butyn-1-al; Glyceric acid; Glyceraldehyde; Imidazole-4-acetaldehyde; Imidazoleacetic acid; 4-Trimethylammoniobutanoic acid; 4-Trimethylammoniobutanal; Propynoic acid; 2-Propyn-1-al; Acetaldehyde; Acetic acid; 5-Hydroxyindoleacetaldehyde; 5-Hydroxyindoleacetic acid; Indoleacetaldehyde; Indoleacetic acid; N4-Acetylaminobutanal; 4-Aminobutyraldehyde; gamma-Aminobutyric acid; 4-Acetamidobutanoic acid; 2-Methyl-3-oxopropanoic acid; Methylmalonic acid; NAD; NADH; Pristanoyl-CoA; Pristanal; NADP; NADPH; Water; (S)-Methylmalonic acid semialdehyde; Perillyl aldehyde; Perillic acid; D-Glucurono-6,3-lactone; Guanidine (PMID 17139284, 17016423); Nitroglycerin (PMID 20543077); Disulfiram (PMID 16051882, 17220694); Amyl Nitrite (PMID 20543077); Daidzin (PMID 17139284, 17016423, 10592235); 2-Butenal (PMID 17139284, 17016423); 2,5-Dioxopentanoate; Oxoglutaric acid; Hydrogen Ion; Glucaric acid; trans-3-Chloroallyl aldehyde; trans-3-Chloroacrylic acid; cis-3-Chloroallyl aldehyde; cis-3-Chloroacrylic acid; Chloroacetaldehyde; Chloroacetic acid

Pathways:
2-Methyl-3-Hydroxybutryl CoA Dehydrogenase Deficiency (SMP00137); 3-Hydroxy-3-Methylglutaryl-CoA Lyase Deficiency (SMP00138); 3-hydroxyisobutyric acid dehydrogenase deficiency (SMP00521); 3-hydroxyisobutyric aciduria (SMP00522); 3-Methylcrotonyl Coa Carboxylase Deficiency Type I (SMP00237); 3-Methylglutaconic Aciduria Type I (SMP00139); 3-Methylglutaconic Aciduria Type III (SMP00140); 3-Methylglutaconic Aciduria Type IV (SMP00141); 3-Phosphoglycerate dehydrogenase deficiency (SMP00721); Arginine and proline metabolism (map00330); Ascorbate and aldarate metabolism (map00053); beta-Alanine metabolism (map00410); beta-Alanine metabolism (map00410); Beta-Ketothiolase Deficiency (SMP00173); Carnosinuria, carnosinemia (SMP00493); Dihydropyrimidine Dehydrogenase Deficiency (DHPD) (SMP00179); Dimethylglycine Dehydrogenase Deficiency (SMP00242); Dimethylglycine Dehydrogenase Deficiency (SMP00484); Disulfiram Action Pathway (SMP00429); Ethanol Degradation (SMP00449); ethanol degradation; fatty acid metabolism; GABA-Transaminase Deficiency (SMP00351); Glycerolipid metabolism (map00561); Glycine, serine and threonine metabolism (map00260); Glycolysis / Gluconeogenesis (map00010); Histidine metabolism (SMP00044); Histidine metabolism (map00340); Histidinemia (SMP00191); Hyperglycinemia, non-ketotic (SMP00485); Isobutyryl-coa dehydrogenase deficiency (SMP00523); Isovaleric acidemia (SMP00524); Isovaleric Aciduria (SMP00238); Leigh Syndrome (SMP00196); Lysine degradation (map00310); Maple Syrup Urine Disease (SMP00199); Methylmalonate Semialdehyde Dehydrogenase Deficiency (SMP00384); Methylmalonic Aciduria (SMP00200); Non Ketotic Hyperglycinemia (SMP00223); Oxidation of Branched Chain Fatty Acids (SMP00030); Pentose and glucuronate interconversions (map00040); Primary hyperoxaluria II, PH2 (SMP00558); Propanoate metabolism (map00640); Propionic Acidemia (SMP00236); Pyruvate Decarboxylase E1 Component Deficiency (PDHE1 Deficiency) (SMP00334); Pyruvate Dehydrogenase Complex Deficiency (SMP00212); Pyruvate kinase deficiency (SMP00559); Pyruvate metabolism (map00620); Pyruvate metabolism (map00620); Sarcosinemia (SMP00244); Tryptophan metabolism (map00380); Tryptophan metabolism (map00380); Ureidopropionase Deficiency (SMP00492); Valine, leucine and isoleucine degradation (map00280); Valine, leucine and isoleucine degradation (map00280)

Gene Ontology:
Biological process: ethanol oxidation; ethanol catabolic process; carbohydrate metabolic process; neurotransmitter biosynthetic process; xenobiotic metabolic process
Cellular component: mitochondrial matrix
Function: oxidoreductase activity; catalytic activity
Molecular function: aldehyde dehydrogenase [NAD(P)+] activity; aldehyde dehydrogenase (NAD) activity; electron carrier activity
Process: oxidation reduction; metabolic process

References:
PMID 15489334, PMID 15242332, PMID 4015823, PMID 2987944, PMID 3582651, PMID 3562250, PMID 2838413, PMID 4065146, PMID 3610592, PMID 3653404, PMID 10631996, PMID 6582480, PMID 8561277

Protein: Aldehyde dehydrogenase, mitochondrial (gene ALDH2, UniProt P05091, HMDBP00295, locus 12q24.2); also called ALDH class 2, ALDH-E2, ALDHI